ModelSEED model template for microbial. Each reaction is followed by the functional roles that bring it into a model.

ATP + L-Tyrosine + tRNA(Tyr) <=> PPi + AMP + H+ + L-Tyrosyl-tRNA(Tyr) (rxn06280; conditional)
ATP + L-Alanine + tRNA(Ala) <=> PPi + AMP + H+ + L-Alanyl-tRNA (rxn06300; conditional)
  requires: alanine---tRNA ligase (EC 6.1.1.7)
ATP + L-Arginine + tRNA(Arg) <=> PPi + AMP + H+ + L-Arginyl-tRNA (rxn06432; conditional)
ATP + L-Asparagine + tRNA(Asn) <=> PPi + AMP + H+ + Asn-tRNA(Asn) (rxn06434; conditional)
ATP + L-Cysteine + tRNA(Cys) <=> PPi + AMP + H+ + L-Cysteinyl-tRNA(Cys) (rxn06435; conditional)
ATP + L-Glutamine + tRNA(Gln) <=> PPi + AMP + H+ + Gln-tRNA(Gln) (rxn06437; conditional)
ATP + Glycine + tRNA(Gly) <=> PPi + AMP + H+ + Glycyl-tRNA(Gly) (rxn06438; conditional)
ATP + L-Histidine + tRNA(His) <=> PPi + AMP + H+ + L-Histidyl-tRNA(His) (rxn06439; conditional)
ATP + L-Isoleucine + tRNA(Ile) <=> PPi + AMP + H+ + L-Isoleucyl-tRNA(Ile) (rxn06440; conditional)
ATP + L-Leucine + tRNA(Leu) <=> PPi + AMP + H+ + L-Leucyl-tRNA (rxn06441; conditional)
  requires: leucine---tRNA ligase (EC 6.1.1.4)
ATP + L-Methionine + tRNA(Met) <=> PPi + AMP + H+ + L-Methionyl-tRNA (rxn06443; conditional)
ATP + L-Phenylalanine + tRNA(Phe) <=> PPi + AMP + H+ + L-Phenylalanyl-tRNA(Phe) (rxn06444; conditional)
ATP + L-Proline + tRNA(Pro) <=> PPi + AMP + 2 H+ + L-Prolyl-tRNA(Pro) (rxn06445; conditional)
ATP + L-Serine + tRNA(Ser) <=> PPi + AMP + 2 H+ + L-Seryl-tRNA(Ser) (rxn06446; conditional)
ATP + L-Threonine + tRNA(Thr) <=> PPi + AMP + 2 H+ + L-Threonyl-tRNA(Thr) (rxn06447; conditional)
ATP + L-Tryptophan + tRNA(Trp) <=> PPi + AMP + H+ + L-Tryptophanyl-tRNA(Trp) (rxn06448; conditional)
ATP + L-Valine + tRNA(Val) <=> PPi + AMP + H+ + L-Valyl-tRNA(Val) (rxn06449; conditional)
ATP + L-Aspartate + tRNA(Asp) <=> PPi + AMP + H+ + L-Aspartyl-tRNA(Asp) (rxn06936; conditional)

The pathway above is Aminoacyl-tRNA biosynthesis.